Possible Homo sapiens genes, matched automatically to the figure's text: BAX, CASP14, MDM2, CASP9, CASP12, CASP7, CASP10, PMAIP1, CASP3, CASP8, CASP1, CASP6, CASP2, CASP4, CASP5, BBC3, TP53

Caption: p53 pathway. A simplified representation of the apoptotic signaling pathway and p53 negative regulation by E3 ubiquitin-protein ligase Mdm2. Under stress conditions, enhanced p53 activity promotes transcription of downstream targets, such as p21, which trigger cell cycle arrest or induce cellular apoptosis. Ub: ubiquitin; PUMA: p53 upregulated modulator of apoptosis; BAX: Bcl-2-associated X protein; NOXA: phorbol-12-myristate-13-acetate-induced protein 1 (also known as PMAIP1). Activation or “transition-states” such as phosphorilation or ubiquitination, are shown in arrowhead; Inhibition is represented as an arrow with transversal bar.
Paper: Mechanisms of p53 Functional De-Regulation: Role of the IκB-α/p53 Complex. Giovanna Carrà, et al. Int J Mol Sci. 2016 Dec;17(12):1997. PMC5187797, Figure 1
Pathway figure: p53 pathway
